Pathway: terpenoid biosynthesis
Organism: Isodon japonicus (Scutellaria japonica)

Class: Secondary metabolite biosynthesis

Member: Ent-copalyl diphosphate synthase 1, gene CPS1, UniProt A0A5P8DI15, EC 5.5.1.13
  (2E,6E,10E)-geranylgeranyl diphosphate => ent-copalyl diphosphate [RHEA:14841]
  Cofactors: Mg(2+)
  Evidence for the pathway: by similarity
Member: Copalyl diphosphate synthase 2, chloroplastic, gene CPS2, UniProt A0A5P8DHZ6, EC 5.5.1.12
  (2E,6E,10E)-geranylgeranyl diphosphate => (+)-copalyl diphosphate [RHEA:24316]
  Cofactors: Mg(2+)
  Location: Plastid, chloroplast
  Evidence for the pathway: by similarity
Member: Ent-atiserene synthase KSL1, chloroplastic, gene KSL1, UniProt A0A5P8DI06, EC 4.2.3.185
  ent-copalyl diphosphate => ent-atiserene + diphosphate [RHEA:54496]
  Cofactors: Mg(2+)
  Location: Plastid, chloroplast
  Function: Involved in the biosynthesis of ent-kaurene diterpenoids natural products such as oridonin, miltiradiene, eriocalyxin B and nezukol, known to exhibit antitumor, anti-inflammatory and antibacterial activities (By similarity). Catalyzes the conversion of ent-copalyl diphosphate (ent-CPP) to ent-atiserene (By similarity).
  Evidence for the pathway: by similarity
Member: Miltiradiene synthase KSL2, chloroplastic, gene KSL2, UniProt A0A5P8DI07, EC 4.2.3.131
  (+)-copalyl diphosphate => miltiradiene + diphosphate [RHEA:33983]
  Cofactors: Mg(2+)
  Location: Plastid, chloroplast
  Function: Involved in the biosynthesis of ent-kaurene diterpenoids natural products such as oridonin, miltiradiene, eriocalyxin B and nezukol, known to exhibit antitumor, anti-inflammatory and antibacterial activities (By similarity). Catalyzes the conversion of (+)-copalyl diphosphate ((+)-CPP) to miltiradiene (By similarity).
  Evidence for the pathway: by similarity
